Schematic comparing signaling cascades activated by EPO in microglia and macrophages
Evidence That Erythropoietin Modulates Neuroinflammation through Differential Action on Neurons, Astrocytes, and Microglia. Wesley S. Bond, et al. Front Immunol. 2014;5:523. PMC4205853, Figure 2

Schematic comparing signaling cascades activated by EPO in microglia and macrophages. The role of EPO in macrophages and microglia has primarily been evaluated in the context of inflammatory state and cell survival, respectively. In macrophages, EPO activates JAK/STAT and Akt signaling, inhibits GSK-3β activity, modulates NF-κB p65, decreases levels of pro-inflammatory cytokines and iNOS, and promotes phagocytosis and M2 activation state polarization. In microglia, EPO promotes cell survival, inhibits GSK-3β activity, and increases NF-κB p65 via PI-3K/Akt while simultaneously activating the Wnt-1/β-catenin pathway that results in sequestration of NF-κB in the nucleus. EPO also decreases PSR levels, suggesting decreased phagocytosis.

Candidate Homo sapiens genes, from OCR of the figure and alias matching: JAK2, CTNNB1, MTOR
